Reaction catalysed:
- UDP-glucose + an hydroxyanthraquinone = UDP + a glucosyloxyanthraquinone

This is EC 2.4.1.181, hydroxyanthraquinone glucosyltransferase.
Class: Transferases (EC 2.-.-.-) > Glycosyltransferases (EC 2.4.-.-) > Hexosyltransferases (EC 2.4.1.-)
Comments:
- A range of anthraquinones and some flavones can act as acceptors; best substrates are emodin, anthrapurpurin, quinizarin, 2,6-dihydroxyanthraquinone and 1,8-dihydroxyanthraquinone.
